Candidate Homo sapiens genes, from OCR of the figure and alias matching: AN, CIT, MAL

Caption: Metabolic flux map for C. glutamicum WT cultivated under continuous conditions at growth rate μ = 0.41 h– 1 using glucose as main carbon source. Fluxes were estimated using isotopic stationary 13C-MFA with a data set generated in a CLE with 33% (1-13C)- and 67% (U-13C)-D-glucose. Shown are net flux values, normalized to glucose uptake rate (vGLC = 4,086 μmol gCDW– 1 h– 1), together with their standard deviations. The complete absolute and relative flux distributions are provided in the . The flux map is drawn using the network editor and visualization tool Omix (Omix Visualization GmbH, Lennestadt, Germany, www.omix-visualization.com). UPT, uptake; PPP, pentose-phosphate pathway; ANA, anaplerotic section; BM, biomass; EMP, Embden–Meyerhof–Parnas; AAS, amino acid synthesis; TCA, tricarboxylic acid.
Paper: Revisiting the Growth Modulon of Corynebacterium glutamicum Under Glucose Limited Chemostat Conditions. Michaela Graf, et al. Front Bioeng Biotechnol. 2020;8:584614. PMC7594717, FIGURE 8
Pathway figure: Metabolic flux map for C
